PSMD12: innate immunity interactions
Curated in InnateDB. Organism: Homo sapiens.

PSMD12 interacts with TRAF6 (physical association). tandem affinity purification, PMID 14743216; anti tag coimmunoprecipitation, embryonic kidney cell line, PMID 14743216; affinity chromatography technology, PMID 14743216